# kallikrein related peptidase 2
Class: enzyme
Family: S1: Chymotrypsin
Genes: human KLK2

Ligands:
- pasritamig (antibody, binding; human)
- hK2p01 derivative KLK2 inhibitor (inhibitor, inhibition, selective; pKi 5.8; human; PMID 16527822)
- peptide KLK2b(c1) (inhibitor, inhibition, selective; human; PMID 17436344)